Reaction: S-Adenosyl-L-methionine + (S)-Norlaudanosoline <-> S-Adenosyl-L-homocysteine + (S)-6-O-Methylnorlaudanosoline (SABIO-RK)
Pathways: Biosynthesis of secondary metabolites; Isoquinoline alkaloid biosynthesis
KEGG Reaction: R05214